Possible Homo sapiens genes, matched automatically to the figure's text: IGF1, PTEN, SMAD2

Caption: Simplified schematic showing the potential strategy for muscle‐derived miR‐23a/27a to attenuate muscle atrophy and renal fibrosis. In diabetes, the insulin/IGF‐1 signalling is down‐regulated. In a normally functioning insulin/IGF‐1 signalling pathway, miR‐23 targets the 3′‐UTR of PTEN resulting in a decrease in PTEN protein amount. The decrease in PTEN will result in increased phosphorylation of Akt, inactivation of FoxO, and inhibition of the pro‐atrophic E3 ubiquitin ligases TRIM63/MuRF1 and FBXO32/atrogin‐1 leading to blockade of muscle atrophy. Furthermore, miR‐23 directly targets MuRF1 and atrogin‐1. The decreased levels of MuRF1 and atrogin‐1 resulting from exogenous overexpression of miR‐23 and miR‐27 in a diabetic animal therefore block diabetes‐induced muscle atrophy. The decrease in kidney fibrosis in diabetic animals receiving exogenous miR‐23 and miR‐27a may result from the influence of miR‐27a and miR‐23a on the TGFβ cascade. The TGFβ/myostatin cascade is down‐regulated by miR‐23a and miR‐27a through influences on SMADs. MiR‐23a directly inhibits SMAD3 and miR‐27a directly inhibits SMAD2, the consequence of which is decreased production of extracellular matrix and decreased renal fibrosis. In addition, miR‐27a directly inhibits myostatin, which inhibits SMAD2 in a post‐transcription manner resulting in additional up‐regulation of pAkt and prevention of diabetic muscle atrophy.
Paper: miRNA‐23a/27a attenuates muscle atrophy and renal fibrosis through muscle‐kidney crosstalk. Aiqing Zhang, et al. J Cachexia Sarcopenia Muscle. 2018 Aug;9(4):755-770. PMC6104113, F7
Pathway figure: Simplified schematic showing the potential strategy for muscle‐derived miR‐23a/27a to attenuate muscle atrophy and renal fibrosis
